Pathway: xylan degradation
Organism: Cellulomonas fimi

Class: Glycan degradation

Member: Bifunctional xylanase/deacetylase, gene xynD, UniProt P54865, EC 3.2.1.8, 3.5.1.-
  Endohydrolysis of (1->4)-beta-D-xylosidic linkages in xylans.
